Pathway: selenocysteinyl-tRNA(Sec) biosynthesis
Organism: Chelativorans sp. (strain BNC1)

Class: Aminoacyl-tRNA biosynthesis

Sub-pathway: L-seryl-tRNA(Sec) from L-serine and tRNA(Sec)
Step 1 of 1: Serine--tRNA ligase, gene serS (Meso_1803), UniProt Q11HC8, EC 6.1.1.11
  tRNA(Ser) + L-serine + ATP = L-seryl-tRNA(Ser) + AMP + diphosphate + H(+) [RHEA:12292]
  tRNA(Sec) + L-serine + ATP = L-seryl-tRNA(Sec) + AMP + diphosphate + H(+) [RHEA:42580]
  Location: Cytoplasm
  Evidence for the pathway: by sequence model
